L-lysine biosynthesis via DAP pathway in Bacillus cereus (strain 03BB102)

Class: Amino-acid biosynthesis

Sub-pathway: (S)-tetrahydrodipicolinate from L-aspartate
Step 4 of 4: 4-hydroxy-tetrahydrodipicolinate reductase, gene dapB (BCA_1591), UniProt C1EN29, EC 1.17.1.8
  (S)-2,3,4,5-tetrahydrodipicolinate + NAD(+) + H2O = (2S,4S)-4-hydroxy-2,3,4,5-tetrahydrodipicolinate + NADH + H(+) [RHEA:35323]
  (S)-2,3,4,5-tetrahydrodipicolinate + NADP(+) + H2O = (2S,4S)-4-hydroxy-2,3,4,5-tetrahydrodipicolinate + NADPH + H(+) [RHEA:35331]
  Location: Cytoplasm
  Evidence for the pathway: by sequence model

Sub-pathway: LL-2,6-diaminopimelate from (S)-tetrahydrodipicolinate (acetylase route)
Step 1 of 3: 2,3,4,5-tetrahydropyridine-2,6-dicarboxylate N-acetyltransferase, gene dapH (BCA_4086), UniProt C1EPZ5, EC 2.3.1.89
  (S)-2,3,4,5-tetrahydrodipicolinate + acetyl-CoA + H2O = L-2-acetamido-6-oxoheptanedioate + CoA [RHEA:13085]
  Function: Catalyzes the transfer of an acetyl group from acetyl-CoA to tetrahydrodipicolinate.
  Evidence for the pathway: by sequence model
Step 3 of 3: N-acetyldiaminopimelate deacetylase, gene BCA_4085, UniProt C1EPZ4, EC 3.5.1.47
  N-acetyl-(2S,6S)-2,6-diaminopimelate + H2O = (2S,6S)-2,6-diaminopimelate + acetate [RHEA:20405]
  Function: Catalyzes the conversion of N-acetyl-diaminopimelate to diaminopimelate and acetate.
  Evidence for the pathway: by sequence model

Sub-pathway: DL-2,6-diaminopimelate from LL-2,6-diaminopimelate
Step 1 of 1: Diaminopimelate epimerase, gene dapF (BCA_5072), UniProt C1EX98, EC 5.1.1.7
  (2S,6S)-2,6-diaminopimelate = meso-2,6-diaminopimelate [RHEA:15393]
  Location: Cytoplasm
  Evidence for the pathway: by sequence model
